# SWI/SNF-related matrix-associated actin-dependent regulator of chromatin subfamily D
KEGG ortholog K11650
Symbol: SMARCD

[Pathways]
- ATP-dependent chromatin remodeling (map03082)
- Thermogenesis (map04714)
- Hepatocellular carcinoma (map05225)

[Diseases]
- Coffin-Siris syndrome (H01403)
- Neutrophil specific granule deficiency (H02024)

[Functional classification]
- KEGG Orthology (KO) > Brite Hierarchies > Protein families: genetic information processing > Transcription machinery
- KEGG Orthology (KO) > Brite Hierarchies > Protein families: genetic information processing > Chromosome and associated proteins
- Transcription machinery > Eukaryotic type > RNA polymerase II system > Coactivators > BAF/PBAF complex
- Chromosome and associated proteins > Eukaryotic type > Chromatin remodeling factors > BAF complex
- Chromosome and associated proteins > Eukaryotic type > Chromatin remodeling factors > PBAF complex
- Chromosome and associated proteins > Eukaryotic type > Chromatin remodeling factors > GBAF(ncBAF) complex

[Genes in model organisms]
- Homo sapiens (human): SMARCD1, SMARCD2, SMARCD3
- Mus musculus (house mouse): Smarcd3, Smarcd2, Smarcd1
- Drosophila melanogaster (fruit fly): Bap60
- Caenorhabditis elegans (nematode): swsn-2.2, ham-3
- Arabidopsis thaliana (thale cress): AT3G01890, CHC1
- Rattus norvegicus (rat): Smarcd3, Smarcd1, Smarcd2
- Danio rerio (zebrafish): smarcd1, smarcd3b, smarcd2, smarcd3a
- Schizosaccharomyces pombe (fission yeast): ssr3
- Oryza sativa japonica (Japanese rice): 4335638

[References]
- Hsiao PW et al. BAF60a mediates critical interactions between nuclear receptors and the BRG1 chromatin-remodeling complex for transactivation. Mol Cell Biol 23:6210-20 (2003) doi:10.1128/MCB.23.17.6210-6220.2003
- Wang W et al. Diversity and specialization of mammalian SWI/SNF complexes. Genes Dev 10:2117-30 (1996) PMID:8804307
